Relations of Homo sapiens TUBB in PhosphoSitePlus, through Pathway Commons

TUBB has its phosphorylation controlled by MAP3K7 [PMID 21712546, 23911959, 24117733, 27482120].